Pathway figure: DSCC1 interacts with HSP90AB1 and promotes the progression of lung adenocarcinoma via regulating ER stress
Paper: DSCC1 interacts with HSP90AB1 and promotes the progression of lung adenocarcinoma via regulating ER stress. Xu Lin, et al. Cancer Cell Int. 2023;23(NA):208. PMC10518103, F9
Automatic matches of the figure's words to Homo sapiens gene names (unchecked): TP53, DSCC1, HSP90AB1, STAT3

Caption: DSCC1 promotes the progression of LUAD via regulating HSP90AB1/STAT3 signaling pathway
